A compound

Properties:
  Formula: C12H10OS2
  Exact mass: 234.0173
  Mol weight: 234.34

Reactions:
  5-(4-Acetoxybut-1-ynyl)-2,2'-bithiophene + H2O <=> this compound + Acetate (R04490, EC 3.1.1.54)

Name of this compound: 5-(4-Hydroxybut-1-ynyl)-2,2'-bithiophene
KEGG compound C04486
Also called: 3-Butyn-1-ol, 4-(5-(2-thienyl)-2-thienyl)-

Cross-references:
  CAS: 1137-87-7
  PubChem: 7105
  ChEBI: 16887
  J-GLOBAL: J410.278I
